Curated chemical-gene interactions, Comparative Toxicogenomics Database
Organism: Danio rerio

Effects on cell and tissue processes:
- the compound results in increased aerobic respiration, in Embryo, Nonmammalian, Mitochondria (PMID 28450151)

Compound: Carbonyl Cyanide p-Trifluoromethoxyphenylhydrazone (MeSH D002259)
